Possible Homo sapiens genes, matched automatically to the figure's text: SEMA7A, PRRT2, PRKCA, PRKCB, PRKCD, PRKCE, PRKCG, PRKCH, PRKCI, PRKCQ, PRKCZ, PRKD3, ABCC2, KLHL1, SYCE1L, ABCB11

Caption: Progressive familial intrahepatic cholestasis type 11. BSEP: Bile salt export pump; MRP2: Multidrug resistance-associated protein 2; PKC pathway: Protein kinase C pathway; PFIC: Progressive familial intrahepatic cholestasis
Paper: New hope in treating progressive familial intrahepatic cholestasis in children. Lama Ebrahim Mkarem, et al. World J Hepatol. 2025 Jul 27;17(7). PMC12308569, F12
Pathway figure: Progressive familial intrahepatic cholestasis type 11
